Biosynthesis of phomopsin A, phomopsin B, phomopsin E in Phomopsis leptostromiformis

Organism: Phomopsis leptostromiformis (NCBI taxon 291059)
Biosynthetic class: ribosomal, RiPP
Locus: LC646903.1. Evidence linking the locus to the compound: Knock-out studies
Annotation: completeness unknown, quality questionable.

Compounds
- phomopsin A: SMILES CCC1CCCCC(=O)C2=C(O1)C=C(C=C2CC(=O)OCC)O; database ids npatlas:NPA002037
- phomopsin B: SMILES CCOC(=O)CC1=CC(=CC2=C1C(=O)CCCCCC(O2)C)O; database ids npatlas:NPA006330
- phomopsin E: SMILES CC/C(=C(\C(=O)N/C(=C/C(=O)O)/C(=O)O)/NC(=O)[C@@H]1C=CCN1C(=O)[C@@H]2[C@@](OC3=C(C(=CC(=C3)[C@@H]([C@@H](C(=O)N[C@H](C(=O)N2)C(=C)C)N(C)C)O)Cl)O)(C)CC)/C; database ids npatlas:NPA024667

Genes, in cluster order
- phomC (BDA39134.1; 189 aa, + strand): cupin family protein
- phomD (BDA39135.1; 469 aa, + strand): transcriptional regulator
- phomT (BDA39136.1; 595 aa, - strand): MFS transporter. predicted role: transport
- phomE (BDA39137.1; 368 aa, - strand): flavin-dependent monooxygenase. predicted role: other
- phomF (BDA39138.1; 293 aa, + strand): short chain dehydrogenase/reductase. predicted role: biosynthetic, additional
- phomYa (BDA39139.1; 262 aa, + strand): DUF3328. predicted role: biosynthetic; domains DUF3328
- phomP1 (BDA39140.1; 666 aa, - strand): peptidase family S41. predicted role: biosynthetic; domains Peptidase_S41
- phomYb (BDA39141.1; 251 aa, + strand): DUF3328. predicted role: biosynthetic; domains DUF3328
- phomA (BDA39142.1; 172 aa, - strand): precursor protein
- phomR (BDA39143.1; 639 aa, - strand): transcriptional regulator
- phomO (BDA39144.1; 1551 aa, + strand): ABC transporter. predicted role: transport
- phomM (BDA39145.1; 387 aa, - strand): methyltransferase
- phomB (BDA39146.1; 342 aa, + strand): hypothetical protein
- phomP2 (BDA39147.1; 839 aa, - strand): oligopeptide transporter
- phomYc (BDA39148.1; 256 aa, + strand): DUF3328. predicted role: biosynthetic; domains DUF3328
- phomQ1 (BDA39149.1; 389 aa, - strand): tyrosinase
- phomQ2 (BDA39150.1; 391 aa, + strand): tyrosinase
- phomYd (BDA39151.1; 301 aa, + strand): DUF3328. predicted role: biosynthetic; domains DUF3328
- phomYe (BDA39152.1; 285 aa, + strand): DUF3328. predicted role: biosynthetic; domains DUF3328
- phomG (BDA39153.1; 713 aa, + strand): peptidase M3
- orf-1 (BDA39154.1; 589 aa, + strand): oxidoreductase. predicted role: biosynthetic, additional

References: PMID 34608734